A KEGG module

[Reaction steps]
(1) beta-D-Glucose 6-phosphate => D-Glucono-1,5-lactone 6-phosphate. beta-D-Glucose 6-phosphate + NADP+ <=> D-Glucono-1,5-lactone 6-phosphate + NADPH + H+ (R02736, EC 1.1.1.363, 1.1.1.49); catalysed by glucose-6-phosphate 1-dehydrogenase (G6PD, zwf, K00036). Genes: human G6PD; budding yeast ZWF1; Arabidopsis G6PD4, G6PD3, G6PD5, G6PD2, G6PD1, G6PD6; E. coli zwf.
(2) D-Glucono-1,5-lactone 6-phosphate => 6-Phospho-D-gluconate. D-Glucono-1,5-lactone 6-phosphate + H2O <=> 6-Phospho-D-gluconate (R02035, EC 3.1.1.31); catalysed by 6-phosphogluconolactonase (PGLS, pgl, K01057), 6-phosphogluconolactonase (pgl, K07404). Genes: human PGLS; budding yeast SOL2, SOL4, SOL3, SOL1; Arabidopsis PGL1, PGL2, EMB2024, PGL4, PGL5; E. coli pgl.
(3) 6-Phospho-D-gluconate => 2-Dehydro-3-deoxy-6-phospho-D-gluconate. 6-Phospho-D-gluconate <=> 2-Dehydro-3-deoxy-6-phospho-D-gluconate + H2O (R02036, EC 4.2.1.12); catalysed by phosphogluconate dehydratase (edd, K01690). Genes: E. coli edd.
(4) 2-Dehydro-3-deoxy-6-phospho-D-gluconate => D-Glyceraldehyde 3-phosphate + Pyruvate. 2-Dehydro-3-deoxy-6-phospho-D-gluconate <=> D-Glyceraldehyde 3-phosphate + Pyruvate (R05605, EC 4.1.2.14, 4.1.2.55); catalysed by 2-dehydro-3-deoxyphosphogluconate aldolase / (4S)-4-hydroxy-2-oxoglutarate aldolase (eda, K01625). Genes: E. coli eda.

[Required orthologs, block by block]
(1) glucose-6-phosphate 1-dehydrogenase (G6PD, zwf, K00036)
(2) 6-phosphogluconolactonase (PGLS, pgl, K01057) or 6-phosphogluconolactonase (pgl, K07404)
(3) phosphogluconate dehydratase (edd, K01690)
(4) 2-dehydro-3-deoxyphosphogluconate aldolase / (4S)-4-hydroxy-2-oxoglutarate aldolase (eda, K01625)

[Logical definition]
K00036 (K01057,K07404) K01690 K01625

[Organisms with the complete set]
* 2704 genomes: Bacteria 2704
* Including Escherichia coli K-12 MG1655

Name of this module: Entner-Doudoroff pathway, glucose-6P => glyceraldehyde-3P + pyruvate
KEGG module M00008
Class: Pathway modules > Carbohydrate metabolism > Central carbohydrate metabolism

[Pathways]
* Pentose phosphate pathway (map00030)
* Metabolic pathways (map01100)
* Microbial metabolism in diverse environments (map01120)
* Carbon metabolism (map01200)

[Reaction modules]
* RM034  Sugar degradation to aldehyde and pyruvate
